WNT6 (wingless-type MMTV integration site family, member 6)
Signalling relations curated in SPIKE. Organism: Homo sapiens.

- Member of: WNT (family)
- Upstream: CREB1 activates (+) WNT6 by transcription regulation. CREB1 TF target genes [Sherman 2010, PMID 20864035]